A KEGG ortholog group

[Reactions catalysed]
- Dimethylallyl diphosphate + tRNA adenine <=> Diphosphate + tRNA containing 6-isopentenyladenosine (R01122)

[Pathways]
- Zeatin biosynthesis (map00908)
- Metabolic pathways (map01100)
- Biosynthesis of secondary metabolites (map01110)

[Diseases]
- Combined oxidative phosphorylation deficiency (H00891)

[Functional classification]
- KEGG Orthology (KO) > Brite Hierarchies > Protein families: metabolism > Prenyltransferases
- KEGG Orthology (KO) > Brite Hierarchies > Protein families: genetic information processing > Transfer RNA biogenesis
- Enzymes > 2. Transferases > 2.5  Transferring alkyl or aryl groups, other than methyl groups > 2.5.1  Transferring alkyl or aryl groups, other than methyl groups (only sub-subclass identified to date) > 2.5.1.75  this ortholog
- Prenyltransferases > Compound prenylation > this ortholog
- Transfer RNA biogenesis > Eukaryotic type > tRNA modification factors > Other tRNA modification factors
- Transfer RNA biogenesis > Prokaryotic type > tRNA modification factors > Other tRNA modification factors

The ortholog described above: tRNA dimethylallyltransferase
KEGG ortholog K00791
Symbol: miaA, TRIT1
EC: 2.5.1.75

[Genes in model organisms]
- Homo sapiens (human): TRIT1
- Mus musculus (house mouse): Trit1
- Drosophila melanogaster (fruit fly): CG31381
- Caenorhabditis elegans (nematode): gro-1
- Saccharomyces cerevisiae (budding yeast): MOD5
- Arabidopsis thaliana (thale cress): IPT2, IPT9
- Escherichia coli K-12 MG1655: miaA
- Bacillus subtilis subsp. subtilis 168: miaA
- Rattus norvegicus (rat): Trit1
- Danio rerio (zebrafish): trit1
- Schizosaccharomyces pombe (fission yeast): tit1
- Oryza sativa japonica (Japanese rice): 4342142
- Mycobacterium tuberculosis H37Rv: miaA
- Pseudomonas aeruginosa PAO1: miaA
- Synechocystis sp. PCC 6803: miaA

[Cross-references]
- COG: COG0324
- GO: 0004811

[References]
- Leung HC et al. Regulation of substrate recognition by the MiaA tRNA prenyltransferase modification enzyme of Escherichia coli K-12. J Biol Chem 272:13073-83 (1997) PMID:9148919
- Golovko A et al. Cloning of a human tRNA isopentenyl transferase. Gene 258:85-93 (2000) doi:10.1016/S0378-1119(00)00421-2
- Miyawaki K et al. Roles of Arabidopsis ATP/ADP isopentenyltransferases and tRNA isopentenyltransferases in cytokinin biosynthesis. Proc Natl Acad Sci U S A 103:16598-603 (2006) doi:10.1073/pnas.0603522103
- Connolly DM and Winkler ME. Genetic and physiological relationships among the miaA gene, 2-methylthio-N6-(delta 2-isopentenyl)-adenosine tRNA modification, and spontaneous mutagenesis in Escherichia coli K-12. J Bacteriol 171:3233-46 (1989) PMID:2656644
